Covalent Binding, Protein leads to Activation, Keratinocytes
Key event relationship 833, AOP-Wiki
Upstream event: Covalent Binding, Protein
Downstream event: Activation, Keratinocytes

Part of:
- Covalent Protein binding leading to Skin Sensitisation (AOP 40)

Description:
Uptake of the hapten-protein complex by keratinocytes activates multiple events, including the release of pro-inflammatory cytokines and the induction of cyto-protective cellular pathways. Activation of the pro-inflammatory cytokine IL-18 results from cleavage of inactive IL-18 precursor protein by inflammasome-associated caspase-1[1]. Hapten-protein complexes can activate the inflammasome ([2];[3]) and in so doing induce IL-18 production. Intracellular Nod-like receptors (NLR) contain sensors for a number of cellular insults. Upon activation (by a currently unknown mechanism), NLRs oligomerise form molecular complexes (i.e. inflammasomes) that are involved in the activation of inflammatory-associated caspases, including caspase-1.
Keratinocyte exposure to hapten-protein complex also results in induction of antioxidant/electrophile response element ARE/EpRE-dependent pathways[4]. Briefly, reactive chemicals bind to Keap1 (Kelch-like ECH-associates protein 1) that normally inhibits the nuclear erythroid 2-related factor 2 (Nrf2). Released Nrf2 interacts with other nuclear proteins and binds to and activates ARE/EpREdependent pathways, including the cytoprotective genes NADPH-quinone oxidoreductase 1 (NQO1) and glutathione S-transferase (GSHST), among others ([4];[5]).
This KER description is based only on the OECD document 2012 and needs updating.

Biological plausibility:
It is well accepted and experimentally proved that upon hapten application, keratinocytes are activated and produce various chemical mediators (e.g. TNF, IL-1β, and prostaglandin E2) [6];[7].

Empirical evidence:
Using a series of thiol-reactive cages fluorescent haptens (i.e. bromobimanes) deployed in combination with two photon fluorescence microscopy, immunohistochemistry, and proteomics, Simonson et al. (2011) identified the possible hapten targets in proteins in human skin. Key target found were the basal keratinocytes and the keratins K5 and K14[8].
In a review about murine contact sensitivity, Honda et al.[6] reported that haptens can activate keratinocytes in an NLR-dependent manner. Among the NLR family, NLRP3 controls the production of proinflammatory cytokines through activation of caspase-1. Without NLRP3 or its adaptor protein ASC[2];[3];[9], the production of IL-1β and IL-18 from keratinocytes was inhibited[10];[11];[12].

References:
- ↑ Martinon F, Mayor A, Tschopp J. 2009. The inflammasomes: guardians of the body. Ann. Rev. Immunol. 27: 229-265.
- ↑ 2.0 2.1 Sutterwala FS, Ogura Y, Szczepanik M, Lara-Tejero M, Lichtenberger GS, Grant EP, Bertin J, Coyle AJ, Galán JE, Askenase PW, Flavell RA. 2006. Critical role for NALP3/CIAS1/Cryopyrin in innate and adaptive immunity through its regulation of caspase-1. Immunity 24: 317-327.
- ↑ 3.0 3.1 Watanabe H, Gaide O, Pétrilli V, Martinon F, Contassot E, Roques S, Kummer JA, Tschopp J, French LE. 2007. Activation of the IL-1beta-processing inflammasome is involved in contact hypersensitivity. J. Invest. Dermatol. 127: 1956-1963.
- ↑ 4.0 4.1 Natsch A and Emter R. 2008. Skin sensitizers induce antioxidant response element dependent genes: Application to the in vitro testing of the sensitisation potential of chemicals. Toxicol. Sci. 102: 110-119.
- ↑ Ade N, Leon F, Pallardy M, Pfeiffer JL, Kerdine-Romer S, Tissier MH, Bonnet PA, Fabre I Ourlin JC. 2009. HMOX1 and NQO1 genes are upregulated in response to contact sensitizers in dendritic cells and THP-1 cell line: role of the Keap1/Nrf2 pathway. Toxicol. Sci. 107: 451-460.
- ↑ 6.0 6.1 Honda T, Egawa G, Grabbe S, Kabashima K. 2013. Update of immune events in the murine contact hypersensitivity model: toward the understanding of allergic contact dermatitis. J. Invest. Dermatol. 133: 303-315.
- ↑ Erkes DA, Selvan RS. 2014. Hapten-induced contact hypersensitivity, autoimmune reactions, and tumour regression: plausibility of mediating antitumor immunity. J. Immunol. Res. Article ID 175265.
- ↑ Simonsson C, Andersson SI, Stenfeldt AL, Bergstrom J, Bauer B, Jonsson CA, Ericson MB, Broo KS. 2011. Caged fluorescent haptens reveal the generation of cryptic epitopes in allergic contact dermatitis. J.Invest. Immunol. 131: 1486-1493.
- ↑ Watanabe H, Gehrke S, Contassot E, et al. 2008. Danger signalling through the inflammasone acts as a master switch between tolerance and sensitization. J. Immunol. 180:5826-5832.
- ↑ Antonopoulos C, Cumberbatch M, Dearman RJ, Daniel RJ, Kimber I, Groves RW. 2001. Functional caspase-1 is required for Langerhans cell migration and optimal contact sensitization in mice. J. Immunol. 166: 3672-3677.
- ↑ Nakae S, Komiyama Y, Narumi S, Sudo K, Horai R, Tagawa Y, Matsushima K, Asano M, Iwakura Y. 2003. IL-1-induced tumor necrosis factor-alpha elicits inflammatory cell infiltration in the skin by inducing IFN-γ-inducible protein 10 in the elicitation phase of the contact hypersensitivity response. Int. Immunol. 15(2): 251-260.
- ↑ Antonopoulos C, Cumberbatch M, Mee JB, Dearman RJ, Wei XQ, Liew FY, Kimber I, Groves RW. 2008. IL-18 is a key proximal mediator of contact hypersensitivity and allergen-induced Langerhans cell migration in murine epidermis. J. Leukocyte Biol. 83: 361-367.